Automatic matches of the figure's words to Homo sapiens gene names (unchecked): ATG14, UVRAG, ATG13, ULK2, ULK1, ATG12, ATG5, ATG10, ATG7, ATG3

Caption: The brief molecular mechanisms of the autophagy signaling pathway.Internal and external signals stimulate the mTOR and AMPK. mTOR inhibits the autophagy initiation complex, ULK complex, consisting of ULK1/2, ATG13, FIP200 and ATG 101a. Additionally, AMPK activation leads to ULK1 phosphorylation, promoting the assembly of the ULK complex. The ULK complex further phosphorylates Beclin1, promoting formation of the VPS34 complex, which initiates autophagy of pre-phagophore. The isolation membrane, or phagophore, is promoted by a series of enzymatic reactions involving ATG proteins and incorporation of ATG homologs (for example, LC3) into the growing membrane. After cargo selection, the maturated autophagosome fuse with lysosome to degrade the cargos by acid hydrolases in lysosomes and then released the nutrients and metabolites to the cytoplasm
Paper: The role of autophagy in brain health and disease: Insights into exosome and autophagy interactions. Hai-Dong Wang, et al. Heliyon. 2024 Nov 15;10(21). PMC11546156, F1
Pathway figure: Brief molecular mechanisms of the autophagy signaling pathway
